MNXR121360: reaction in the MetaNetX namespace

Reaction: UDP-N-acetyl-alpha-D-galactosamine + GalNAc-(Rib-ol)-P-Glc-AATGal-PP-undecaprenol = UDP + GalNAc-GalNAc-(Rib-ol)-P-Glc-AATGal-PP-undecaprenol + H(+)
Mass and charge balanced.
EC numbers: 2.4.1

The same reaction in each source database:
- MetaCyc RXN-18045: UDP-N-acetyl-alpha-D-galactosamine + GalNAc-(Rib-ol)-P-Glc-AATGal-PP-undecaprenol => GalNAc-GalNAc-(Rib-ol)-P-Glc-AATGal-PP-undecaprenol + UDP + H+
- ModelSEED rxn48437: GalNAc-(Rib-ol)-P-Glc-AATGal-PP-undecaprenol + UDP-GalNAc = UDP + GalNAc-GalNAc-(Rib-ol)-P-Glc-AATGal-PP-undecaprenol
